Automatic matches of the figure's words to Homo sapiens gene names (unchecked): MST1, SAV1, LATS1, LATS2

Caption: Models of the Hippo pathway in mammals. The Hippo pathway regulation is shown here: When the YAP is relieved from inhibition through phosphorylation-dependent or -independent mechanisms in mammals, its nuclear translocation leads the target gene expression into the regulation of cellular proliferation, apoptosis, and differentiation.
Paper: Clinical implications of the Hippo-YAP pathway in multiple cancer contexts. Han-Byul Kim, et al. BMB Rep. 2018 Mar;51(3):119-125. PMC5882218, Fig. 1
Pathway figure: Models of the Hippo pathway in mammals
